Organism: Pyrococcus horikoshii (strain ATCC 700860 / DSM 12428 / JCM 9974 / NBRC 100139 / OT-3)

Member: GTP cyclohydrolase MptA, gene mptA (PH1783), UniProt O59447, EC 3.5.4.39
  GTP + H2O = 7,8-dihydroneopterin 2',3'-cyclic phosphate + formate + diphosphate + H(+) [RHEA:25860]
  Cofactors: Fe(2+)
  Evidence for the pathway: by sequence model

Pathway: 5,6,7,8-tetrahydromethanopterin biosynthesis (cofactor biosynthesis) in Pyrococcus horikoshii (strain ATCC 700860 / DSM 12428 / JCM 9974 / NBRC 100139 / OT-3).
